ynfA
Escherichia coli K-12 MG1655, RegulonDB 14.5

Location: 1655347-1655673, reverse strand
Promoter sequences: the transcription start is the capital letter

Genes in order:
1. ynfA (b1582): putative transporter YnfA

Transcription units:
- ynfA; repressed by Nac. Weak evidence.
